Pathway figure: Models for SPR-1 and SPR-5 function
Paper: Suppressors of the egg-laying defective phenotype of sel-12 presenilin mutants implicate the CoREST corepressor complex in LIN-12/Notch signaling in C. elegans. Sophie Jarriault, et al. Genes Dev. 2002 Oct 15;16(20):2713-2728. PMC187465, Figure 7
Candidate Caenorhabditis elegans genes, from OCR of the figure and alias matching: lin-12, spr-1, spr-5, sel-12, sel-8, hop-1, lag-1

Caption: Models for SPR-1 and SPR-5 function. (A) SPR-1 and SPR-5 are part of a corepressor complex affecting the transcription of known members of the LIN-12/Notch pathway. Although no evidence exists, hop-1 transcription could, for example, be affected in a cell-specific way. Alternatively, the complex could repress the transcription of a subset of crucial genes for π cell fate which would not get activated in lin-12(−) or sel-12(−) mutants unless this repression is released. (B) SPR-1/CoREST and SPR-5/p110b are part of the LAG-1-associated corepressor complex. After ligand binding leads to the presenilin-dependent release of the intracellular domain of LIN-12 (yellow, noted “intra”), the corepressor complex is released and a coactivator complex formed, leading to activation of the target genes. (C) SPR-1 and SPR-5 form a distinct corepressor complex, which may interact with the LAG-1 repressor complex. The corepressor complex containing SPR-1 and SPR-5 is targeted to the DNA by a factor X, and is distinct from the LAG-1 complex. This complex, which can comprise more factors, may cooperate with the LAG-1 complex to potentiate repression. Association of LAG-1 and LIN-12(INTRA) might or might not release the CoREST corepressor complex as well.
